A KEGG ortholog group

[Reactions catalysed]
  Methanol + Coenzyme M <=> 2-(Methylthio)ethanesulfonate + H2O (R09098)

[Pathways]
  Methane metabolism (map00680)
  Metabolic pathways (map01100)
  Microbial metabolism in diverse environments (map01120)
  Carbon metabolism (map01200)

[Modules]
  Methanogenesis, methanol => methane (M00356)

Name of this ortholog: methanol corrinoid protein
KEGG ortholog K14081
Symbol: mtaC

[Cross-references]
  COG: COG5012

[References]
  Sauer K et al. Methanol:coenzyme M methyltransferase from Methanosarcina barkeri. Purification, properties and encoding genes of the corrinoid protein MT1. Eur J Biochem 243:670-7 (1997) PMID:9057830
  Sauer K and Thauer RK. Methanol:coenzyme M methyltransferase from Methanosarcina barkeri -- substitution of the corrinoid harbouring subunit MtaC by free cob(I)alamin. Eur J Biochem 261:674-81 (1999) doi:10.1046/j.1432-1327.1999.00355.x
